Reaction catalysed:
- (Z)-2-phenyl-1-thioacetohydroximate + UDP-alpha-D-glucose = (Z)-desulfoglucotropeolin + UDP
- a (Z)-omega-(methylsulfanyl)alkyl-thiohydroximate + UDP-alpha-D-glucose = an aliphatic (Z)-desulfo-glucosinolate + UDP
- (Z)-2-(indol-3-yl)-1-thioacetohydroximate + UDP-alpha-D-glucose = (Z)-indolylmethyl desulfoglucosinolate + UDP
Rhea reactions: (Z)-2-phenyl-1-thioacetohydroximate + UDP-alpha-D-glucose = (Z)-desulfoglucotropeolin + UDP (RHEA:13757); a (Z)-omega-(methylsulfanyl)alkyl-thiohydroximate + UDP-alpha-D-glucose = an aliphatic (Z)-desulfo-glucosinolate + UDP (RHEA:52148); (Z)-2-(indol-3-yl)-1-thioacetohydroximate + UDP-alpha-D-glucose = (Z)-indolylmethyl desulfoglucosinolate + UDP (RHEA:52152)

Swiss-Prot proteins (1 in 1 organisms):
- Arabidopsis thaliana (Mouse-ear cress): UGT74B1 (O48676)

This is EC 2.4.1.195, N-hydroxythioamide S-beta-glucosyltransferase.
Other names: desulfoglucosinolate-uridine diphosphate glucosyltransferase; thiohydroximate beta-D-glucosyltransferase; thiohydroximate glucosyltransferase; thiohydroximate S-glucosyltransferase; UGT74B1; uridine diphosphoglucose-thiohydroximate glucosyltransferase
Class: Transferases (EC 2.-.-.-) > Glycosyltransferases (EC 2.4.-.-) > Hexosyltransferases (EC 2.4.1.-)
Comments:
- The enzyme specifically glucosylates the thiohydroximate functional group.
- It is involved in the biosynthesis of glucosinolates in cruciferous plants, and acts on aliphatic, aromatic, and indolic substrates.
